MNXR165977: sucrose--1,6-alpha-glucan 3(6)-alpha-glucosyltransferase

Reaction: [(1->6)-alpha-D-glucosyl](n+1) + D-fructose = [(1->6)-alpha-D-glucosyl](n) + sucrose
Not balanced or not checked.
Compounds:
- [(1->6)-alpha-D-glucosyl](n+1) (MNXM1088788; rheaP:11144)
- D-fructose (MNXM1363862; chebi:37721), C6H12O6, charge 0, SMILES OC[C@H]1OC(O)(CO)[C@@H](O)[C@@H]1O
- [(1->6)-alpha-D-glucosyl](n) (MNXM1088789; rheaP:11145)
- sucrose (MNXM1104180; chebi:17992), C12H22O11, charge 0, SMILES OC[C@H]1O[C@@](CO)(O[C@H]2O[C@H](CO)[C@@H](O)[C@H](O)[C@H]2O)[C@@H](O)[C@@H]1O
EC numbers: 2.4.1.125 (sucrose--1,6-alpha-glucan 3(6)-alpha-glucosyltransferase); 2.4.1.5 (dextransucrase)

The same reaction in each source database:
- Rhea 18825: [(1->6)-alpha-D-glucosyl](n) + sucrose = [(1->6)-alpha-D-glucosyl](n+1) + D-fructose
